MNXR142237: R05583

Reaction: AH2 (MNXM1102421) + 6-Oxo-2-hydroxycyclohexane-1-carboxyl-CoA (MNXM1372009) = A (MNXM35) + 2,6-dihydroxycyclohexane-1-carbonyl-CoA (MNXM739333)
Not balanced or not checked.
Compounds:
- AH2 (MNXM1102421; seedM:cpd11610)
- 6-Oxo-2-hydroxycyclohexane-1-carboxyl-CoA (MNXM1372009; seedM:cpd06717), C28H40N7O19P3S, charge -4, SMILES CC(C)(COP(=O)([O-])OP(=O)([O-])OC[C@H]1O[C@@H](N2C=NC3=C(N)N=CN=C32)[C@H](O)[C@@H]1OP(=O)([O-])[O-])[C@@H](O)C(=O)NCCC(=O)NCCSC(=O)C1=C(O)CCCC1O
- A (MNXM35; chebi:13193), H4*, charge 0, SMILES [H][*]([H])([H])[H]
- 2,6-dihydroxycyclohexane-1-carbonyl-CoA (MNXM739333; chebi:28576), C28H46N7O19P3S, charge 0, SMILES CC(C)(COP(=O)(O)OP(=O)(O)OC[C@H]1O[C@@H](N2C=NC3=C2N=CN=C3N)[C@H](O)[C@@H]1OP(=O)(O)O)[C@@H](O)C(=O)NCCC(=O)NCCSC(=O)C1C(O)CCCC1O
EC numbers: 1.1.-.-

The same reaction in each source database:
- ModelSEED rxn06939 (R05583): 2,6-Dihydroxycyclohexane-1-carboxyl-CoA + A = 6-Oxo-2-hydroxycyclohexane-1-carboxyl-CoA + AH2
